Organism: Homo sapiens

Receptors in cell-cell communication lists:
CRHR2 (Corticotropin-releasing hormone receptor 2): listed by Baccin 2019 (via LIANA), CellCall (via LIANA), CellChatDB (via LIANA), CellChatDB v2, CellPhoneDB (via LIANA), CellPhoneDB v5, CellTalkDB, Cellinker (via LIANA), ConnectomeDB2025, EMBRACE (via LIANA), Guide to Pharmacology (via LIANA), HPMR (via LIANA), LIANA consensus, LRdb, NeuronChatDB, NicheNet v1, NicheNet v2, OmniPath ligrecextra, Pavlicev 2017, Qiao 2014, Ramilowski 2015, connectomeDB2020, iTALK; [this ligand] signalling; secreted signaling; KEGG: hsa04080; Signaling by Corticotropin-releasing factor; ligand-receptor; Neuropeptide; secreted ligand; literature supported; stimulation; PMID 11123370, 8536644, 8243338, 15450949, 23504413
CRHR1 (Corticotropin-releasing hormone receptor 1): listed by Baccin 2019 (via LIANA), CellCall (via LIANA), CellChatDB (via LIANA), CellChatDB v2, CellPhoneDB v5, CellTalkDB, Cellinker (via LIANA), ConnectomeDB2025, EMBRACE (via LIANA), Guide to Pharmacology (via LIANA), HPMR (via LIANA), LIANA consensus, LRdb, NeuronChatDB, NicheNet v1, NicheNet v2, OmniPath ligrecextra, Pavlicev 2017, Qiao 2014, Ramilowski 2015, connectomeDB2020, iTALK; [this ligand] signalling; secreted signaling; KEGG: hsa04080; Signaling by Corticotropin-releasing factor; ligand-receptor; Neuropeptide; secreted ligand; literature supported; stimulation; PMID 11123370, 8536644, 7692441, 9326293, 9851694, 8612563, 7477349, 9178757, 15450949, 18801728, 32004469, 19124613, 20966082, 11416224, 10598591, 9423932
MC2R (Adrenocorticotropic hormone receptor): listed by Baccin 2019 (via LIANA), CellTalkDB, LIANA consensus, LRdb, NicheNet v1, NicheNet v2, OmniPath ligrecextra, Ramilowski 2015, iTALK; literature supported; stimulation; PMID 26198319, 32196115
ADCYAP1R1 (Pituitary adenylate cyclase-activating polypeptide type I receptor): listed by CellTalkDB, LIANA consensus, LRdb, NicheNet v1, OmniPath ligrecextra; predicted; stimulation; PMID 32196115
ADRB2 (Beta-2 adrenergic receptor): listed by CellTalkDB, LIANA consensus, LRdb, NicheNet v1, OmniPath ligrecextra; predicted; PMID 32196115
ADRB3 (Beta-3 adrenergic receptor): listed by CellTalkDB, LIANA consensus, LRdb, NicheNet v1, OmniPath ligrecextra; predicted; PMID 32196115
GPR20 (G protein-coupled receptor 20): listed by CellTalkDB, LIANA consensus, LRdb, NicheNet v1, OmniPath ligrecextra; predicted; PMID 32196115
GPR84 (G protein-coupled receptor 84): listed by CellTalkDB, LIANA consensus, LRdb, NicheNet v1, OmniPath ligrecextra; predicted; PMID 32196115
PTH1R (Parathyroid hormone/parathyroid hormone-related peptide receptor): listed by CellTalkDB, LIANA consensus, LRdb, NicheNet v1, OmniPath ligrecextra; predicted; PMID 32196115
RAMP2 (Receptor activity-modifying protein 2): listed by CellTalkDB, LIANA consensus, LRdb, NicheNet v1, OmniPath ligrecextra; predicted; PMID 32196115
RAMP3 (Receptor activity-modifying protein 3): listed by CellTalkDB, LIANA consensus, LRdb, NicheNet v1, OmniPath ligrecextra; predicted; PMID 32196115
TSHR (Thyrotropin receptor): listed by CellTalkDB, LIANA consensus, LRdb, NicheNet v1, OmniPath ligrecextra; predicted; PMID 32196115
VIPR1 (Vasoactive intestinal polypeptide receptor 1): listed by CellTalkDB, LIANA consensus, LRdb, NicheNet v1, OmniPath ligrecextra; predicted; PMID 32196115
ADORA2A (Adenosine receptor A2a): listed by NicheNet v1; predicted
ADORA2B (Adenosine receptor A2b): listed by NicheNet v1; predicted
ADRB1 (Beta-1 adrenergic receptor): listed by NicheNet v1; predicted
AVPR2 (Vasopressin V2 receptor): listed by NicheNet v1; predicted
CALCR (Calcitonin receptor): listed by NicheNet v1; predicted
CALCRL (Calcitonin gene-related peptide type 1 receptor): listed by NicheNet v1; predicted
DRD1 (Dopamine receptor D1): listed by NicheNet v1; predicted
DRD5 (Dopamine receptor D5): listed by NicheNet v1; predicted
FSHR (Follicle-stimulating hormone receptor): listed by NicheNet v1; predicted
GCGR (Glucagon receptor): listed by NicheNet v1; predicted
GHRHR (Growth hormone-releasing hormone receptor): listed by NicheNet v1; predicted
GIPR (Gastric inhibitory polypeptide receptor): listed by NicheNet v1; predicted
GLP1R (Glucagon-like peptide 1 receptor): listed by NicheNet v1; predicted
GLP2R (Glucagon-like peptide 2 receptor): listed by NicheNet v1; predicted
GPBAR1 (G protein-coupled bile acid receptor 1): listed by NicheNet v1; predicted
GPR15 (G protein-coupled receptor 15): listed by NicheNet v1; predicted
GPR150 (Probable G protein-coupled receptor 150): listed by NicheNet v1; predicted
GPR176 (G protein-coupled receptor 176): listed by NicheNet v1; predicted
GPR25 (C-X-C chemokine receptor GPR25): listed by NicheNet v1; predicted
GPR27 (Probable G protein-coupled receptor 27): listed by NicheNet v1; predicted
GPR45 (Probable G protein-coupled receptor 45): listed by NicheNet v1; predicted
GPR83 (G protein-coupled receptor 83): listed by NicheNet v1; predicted
HRH2 (Histamine H2 receptor): listed by NicheNet v1; predicted
HTR4 (5-hydroxytryptamine receptor 4): listed by NicheNet v1; predicted
HTR6 (5-hydroxytryptamine receptor 6): listed by NicheNet v1; predicted
HTR7 (5-hydroxytryptamine receptor 7): listed by NicheNet v1; predicted
LHCGR (Lutropin-choriogonadotropic hormone receptor): listed by NicheNet v1; predicted
LINC02210-CRHR1: listed by NicheNet v2
MC1R (Melanocyte-stimulating hormone receptor): listed by NicheNet v1; predicted
MC3R (Melanocortin receptor 3): listed by NicheNet v1; predicted
MC4R (Melanocortin receptor 4): listed by NicheNet v1; predicted
MC5R (Melanocortin receptor 5): listed by NicheNet v1; predicted
NPSR1 (Neuropeptide S receptor): listed by NicheNet v1; predicted
PTGDR (Prostaglandin D2 receptor): listed by NicheNet v1; predicted
PTGER2 (Prostaglandin E2 receptor EP2 subtype): listed by NicheNet v1; predicted
PTGER4 (Prostaglandin E2 receptor EP4 subtype): listed by NicheNet v1; predicted
PTGIR (Prostacyclin receptor): listed by NicheNet v1; predicted
PTH2R (Parathyroid hormone 2 receptor): listed by NicheNet v1; predicted
RAMP1 (Receptor activity-modifying protein 1): listed by NicheNet v1; predicted
RXFP1 (Relaxin receptor 1): listed by NicheNet v1; predicted
RXFP2 (Relaxin receptor 2): listed by NicheNet v1; predicted
SCTR (Secretin receptor): listed by NicheNet v1; predicted
TAAR1 (Trace amine-associated receptor 1): listed by NicheNet v1; predicted
VIPR2 (Vasoactive intestinal polypeptide receptor 2): listed by NicheNet v1; predicted

Ligand: CRH
Protein name: Corticotropin-releasing hormone